# Glyceraldehyde-3-phosphate dehydrogenase (gene GPD, UniProt P0CN74, HMDBP13230); also called GAPDH

Organism: Cryptococcus deneoformans JEC21
EC: 1.2.1.12
Domains: Gp_dh_C (PF02800), Gp_dh_N (PF00044)

## Reactions
reaction R01061 (experimental data)

## Pathways
Biosynthesis of amino acids (map01230); Biosynthesis of secondary metabolites (map01110); Carbon metabolism (map01200); glycolysis; Glycolysis / Gluconeogenesis (map00010)

## Gene Ontology
Biological process: glycolysis; glucose metabolic process
Cellular component: cytosol
Molecular function: NAD binding; NADP binding; glyceraldehyde-3-phosphate dehydrogenase (NAD+) (phosphorylating) activity

## References
PMID 15653466